SULT1A3 (Homo sapiens): relations recorded in Comparative Toxicogenomics Database
Gene-to-gene relations here were derived automatically, often by joining two papers through a shared chemical. They need not mean that one gene acts on the other.

SULT1A3 catalyses a step that follows the step catalysed by AKR1C3 [PMID 11181495, 19010312, 20036328]; CALY [PMID 10623578, 11181495, 14570759, 19646966, 30753204]; CAT [PMID 10623578, 11181495, 11435997, 14570759, 19646966]; CGB3 [PMID 11181495, 22429990]; CGB5 [PMID 11181495, 22429990]; CGB8 [PMID 11181495, 22429990]; CYP19A1 [PMID 9435150, 11181495, 16024248, 16030167, 16054388, 16569475 and 3 more]; CYP1A1 [PMID 11181495, 17279779]; CYP1A2 [PMID 11181495, 17279779]; CYP1B1 [PMID 11181495, 17279779]; CYP2C19 [PMID 9714305, 11181495, 17279779]; CYP2D6 [PMID 10623578, 11181495, 14570759, 17279779, 19646966, 26763401]; CYP2E1 [PMID 15051535, 17433394]; DISC1 [PMID 10623578, 11181495, 14570759, 19646966, 26754951]; FSHB [PMID 11181495, 17028438, 18535249, 29273543]; GDNF [PMID 10623578, 11181495, 12213621, 14570759, 19646966]; HMOX1 [PMID 10623578, 11181495, 14570759, 18799798, 19646966]; HSD17B1 [PMID 11181495, 16054388, 18855374]; HSD17B12 [PMID 11181495, 16166196, 17280614, 17641292]; HSD17B2 [PMID 11181495, 16054388]; HSD17B4 [PMID 11181495, 16054388]; HSD17B7 [PMID 11181495, 16054388]; IGF2 [PMID 11181495, 24055520]; SLC18A2 [PMID 10623578, 11181495, 14570759, 18533268, 19646966, 29908239]; SLC22A3 [PMID 9830022, 10623578, 11181495, 14570759, 19646966, 20858707].
SULT1A3 catalyses a step that follows the step catalysed by SLC29A4 [PMID 10623578, 11181495, 14570759, 19646966, 20858707]; SLC6A3 [PMID 3860259, 6139755, 6770210, 10623578, 10889531, 11181495 and 15 more]; SNCA [PMID 10623578, 11181495, 14570759, 17131421, 19032594, 19646966 and 2 more]; TGFB1 [PMID 11181495, 18635743]; TNF [PMID 10623578, 11181495, 14570759, 14999072, 16030167, 19646966]; TRAP1 [PMID 10623578, 11181495, 14570759, 19646966, 22319455]; VDR [PMID 10623578, 11181495, 14570759, 19646966, 27450565].
SULT1A3 controls consumption of (R)-adrenaline [PMID 11181495]; (R)-noradrenaline [PMID 11181495]; (S)-naringenin [PMID 11181495]; 1-Hydroxypyrene [PMID 14570759, 24140465]; 1-naphthol [PMID 15684482]; 17alpha-ethynylestradiol [PMID 15483196]; 17beta-estradiol [PMID 11181495]; 2-naphthylamine [PMID 17433394]; 3'-phospho-5'-adenylyl sulfate [PMID 11425650]; 4-nitrophenol [PMID 9566748, 10623578]; 4-nonylphenol [PMID 10623578]; 4-octylphenol [PMID 10623578]; 5-Hydroxytryptophol [PMID 11181495]; 5-chloro-7-iodoquinolin-8-ol [PMID 21820498]; 5-hydroxyindole [PMID 11181495]; 6-hydroxymelatonin [PMID 11181495]; N-hydroxy-4-aminobiphenyl [PMID 17433394]; Normetanephrine [PMID 11181495]; Resveratrol [PMID 16418064]; benzo[a]pyrene [PMID 11181495]; benzo[a]pyrene-7,8-dione [PMID 22782890]; benzyl alcohol [PMID 26663444]; caffeic acid [PMID 17433394]; catechol [PMID 17433394]; diethylstilbestrol [PMID 10623578].
SULT1A3 controls consumption of dopa [PMID 12424257]; dopamine [PMID 10623578, 11181495, 14570759, 19646966]; estrone [PMID 10623578]; harmol [PMID 11181495]; minoxidil [PMID 11181495]; phentolamine [PMID 11181495]; pinocembrin [PMID 11181495]; serotonin [PMID 11181495]; triclosan [PMID 30776358]; troglitazone [PMID 11181495]; tyramine [PMID 11181495].
SULT1A3 is affected by 1-Hydroxypyrene [PMID 14570759]; 17beta-estradiol [PMID 11358677]; 2-amino-14,16-dimethyloctadecan-3-ol [PMID 32044396]; 2-hydroxy-17beta-estradiol [PMID 11358677]; 2-methylcholine [PMID 21179406]; 3,3',5-triiodo-L-thyronine [PMID 15531517]; 3,3'-diiodothyronine [PMID 15531517]; 5-chloro-7-iodoquinolin-8-ol [PMID 21820498]; L-ascorbic acid [PMID 21144891]; Manganese [PMID 12424257]; N,N-dimethylformamide [PMID 14570759]; Thyroxine [PMID 15531517]; Triiodothyronine, Reverse [PMID 15531517]; aflatoxin B1 [PMID 27153756]; all-trans-retinoic acid [PMID 17045167]; amiodarone [PMID 19774075]; benzo[a]pyrene [PMID 16545412]; bis(2-ethylhexyl) phthalate [PMID 28412506]; daidzein [PMID 15531517]; estrone [PMID 11358677]; ethanol [PMID 14570759]; genistein [PMID 15531517]; mefenamic acid [PMID 11181495]; senecionine [PMID 26100227]; sodium arsenite [PMID 33939924].
SULT1A3 is affected by sodium chloride [PMID 11425650, 15531517]; valproic acid [PMID 29154799].
SULT1A3 is in a complex with CAPRIN1.